Reaction: Protein-L-arginine + H2O = L-citrulline residue + NH4(+)
Not balanced or not checked.
Compounds:
- Protein-L-arginine (MNXM146517; keggC:C00613), C7H13N5O2*2, charge 0, SMILES [*]NC(=O)[C@H](CCCNC(=N)N)NC([*])=O
- H2O (WATER; mnx:WATER), H2O, charge 0, SMILES [H]O[H]
- L-citrulline residue (MNXM728985; chebi:83397), C6H11N3O2*2, charge 0, SMILES [*]N[C@@H](CCCNC(N)=O)C([*])=O
- NH4(+) (MNXM729302; chebi:28938), H4N, charge 1, SMILES [H][N+]([H])([H])[H]

The same reaction in each source database:
- MetaCyc: a [protein]-L-arginine + H2O => a [protein]-L-citrulline + ammonium

Names: protein-arginine deiminase
EC numbers: 3.5.3.15 (protein-arginine deiminase)
Source identifiers: MetaCyc PROTEIN-ARGININE-DEIMINASE-RXN
MetaNetX MNXR147727
